Organism: Homo sapiens
Source: GO Intercell, mainclass

Members (21):
ADCYAP1R1, ADRA2B, ATP1A2, CALR, CDH13, CSF2RA, ECE1, EGFR, FSHR, GHR, GHRHR, GHSR, IDE, IL23R, INSR, LEPR, LRP2, NRDC, PRLR, RAMP1, RAMP2

Category: hormone receptors